EC 3.4.22.3: ficain (BRENDA) (part 2 of 2)
Reaction: Similar to that of papain
kcat in Ficus sp.: 0.0096 s-1 for benzoyl-DL-Arg-p-nitroanilide [Hall 1974a]; 1.29 s-1 for Nalpha-benzoyl-L-Arg ethyl ester [Hall 1974a]; 1.85 s-1 for Nalpha-carbobenzoxy-Gly p-nitrophenyl ester [Hall 1974a]; 0.45 s-1 for N-benzyloxycarbonyl-D-Ala p-nitrophenyl ester (ficin II) [Kortt 1974a]; 0.92 s-1 for N-benzyloxycarbonyl-D-Tyr p-nitrophenyl ester (ficin II) [Kortt 1974a]; 1.02 s-1 for Nalpha-carbobenzoxy-Val p-nitrophenyl ester (pH 6.36, 23.2% v/v CH3CN, ficin II) [Kortt 1974a]; 1.2 s-1 for N-benzyloxycarbonyl-D-Phe p-nitrophenyl ester (ficin II) [Kortt 1974a]; 1.85 s-1 for N-benzyloxycarbonyl-D-Leu p-nitrophenyl ester (ficin II) [Kortt 1974a]; 2.27 s-1 for Nalpha-carbobenzoxy-Tyr p-nitrophenyl ester (pH 6.36, 23.2% v/v CH3CN, ficin II) [Kortt 1974a]; 2.3 s-1 for p-nitrophenyl N-acetylglycinate (ficin II) [Kortt 1974a]; 2.5 s-1 for p-nitrophenyl N-formylglycinate (ficin II) [Kortt 1974a]; 2.83 s-1 for Nalpha-carbobenzoxy-Phe p-nitrophenyl ester (pH 6.36, 23.2% v/v CH3CN, ficin II) [Kortt 1974a]; 2.84 s-1 for p-nitrophenyl N-acetylglycinate (ficin III) [Kortt 1974a]; 4.5 s-1 for Nalpha-carbobenzoxy-Leu p-nitrophenyl ester (pH 6.36, 23.2% v/v CH3CN, ficin II) [Kortt 1974a]; 7.45 s-1 for Nalpha-carbobenzoxy-glycylglycine p-nitrophenyl ester (pH 6.36, 23.2% v/v CH3CN, ficin II) [Kortt 1974a]; 7.72 s-1 for p-nitrophenyl N-benzoylglycinate (ficin III) [Kortt 1974a]; 9.25 s-1 for Nalpha-carbobenzoxy-Gly p-nitrophenyl ester (pH 6.0, 3.17% v/v CH3CN, ficin II) [Kortt 1974a]; 12.4 s-1 for Nalpha-carbobenzoxy-Gly p-nitrophenyl ester (pH 6.0, 3.17% v/v CH3CN, ficin II) [Kortt 1974a]; 13.3 s-1 for p-nitrophenyl N-benzyloxycarbonylglycinate (ficin III) [Kortt 1974a]; 29.8 s-1 for Nalpha-carbobenzoxy-Ala p-nitrophenyl ester (pH 6.36, 23.2% v/v CH3CN, ficin II) [Kortt 1974a]; 31 s-1 for Nalpha-carbobenzoxy-Ala p-nitrophenyl ester (pH 6.36, 23.2% v/v CH3CN, ficin II) [Kortt 1974a]; 35 s-1 for Nalpha-carbobenzoxy-Lys p-nitrophenyl ester (pH 6.0, 3.17% v/v CH3CN, ficin II) [Kortt 1974a]; 53.6 s-1 for p-nitrophenyl N-benzoylglycinate (ficin II) [Kortt 1974a]; 55 s-1 for Nalpha-carbobenzoxy-Lys p-nitrophenyl ester (pH 6.36, 23.2% v/v CH3CN, ficin II) [Kortt 1974a]; 86.4 s-1 for p-nitrophenyl N-trans-cinnamoylglycinate (ficin II) [Kortt 1974a]; 95.7 s-1 for p-nitrophenyl N-benzyloxycarbonylglycinate (ficin III) [Kortt 1974a]; 123 s-1 for p-nitrophenyl N-trans-cinnamoylglycinate (ficin III) [Kortt 1974a]; 2.56 s-1 for benzoyl-Gly-p-nitrophenyl ester (pH 3.91) [Hollaway 1971]; 3.04 s-1 for benzoyl-Gly-p-nitrophenyl ester (pH 3.15) [Hollaway 1971]
kcat in Ficus sp.: 3.28 s-1 for benzoyl-Gly-p-nitrophenyl ester (pH 5.61 and at pH 6.6) [Hollaway 1971]; 3.41 s-1 for benzoyl-Gly-p-nitrophenyl ester (pH 5.3) [Hollaway 1971]
Source tissue in Ficus sp.: latex [Anderson 1974, Hall 1974a, Hall 1974b, Hollaway 1971, Sekizaki 2008, Valdes-Rodriguez 2010, Sidek 2010]
Post-translational modification in Ficus sp.: side-chain modification (glycoprotein) [Friedenson 1974]; side-chain modification (carbohydrate moiety comprises of glucosamine, mannose, galactose, fucose and xylose in molar ratios of 5:2:1:1:1) [Friedenson 1974]
pH optimum in Ficus sp.: 6.5 [Liener 1970]; 9 [Sekizaki 2008]
Stability in Ficus sp.: 9 M urea (1h): loss of about 65% of activity, 6 M guanidine hydrochloride (1h): complete loss of acivity [Sidek 2010]
Purification in Ficus sp.: commercial preparation [Valdes-Rodriguez 2010, Sidek 2010]
Application in Ficus sp.: analysis (the enzyme should prove generally useful in peptide sequencing) [Kortt 1974a]; analysis use for antibody screening of blood donor samples with the microplate system autoanalyzer [Mazda 1995]; synthesis digestion of murine monoclonal IgG to obtain immunoreactive bivalent antibody fragments [Mariani 1991]
Names used in Ficus sp.: ficin [Sekizaki 2008, Valdes-Rodriguez 2010, Sidek 2010]

Protein in Ficus glabrata: studied in [Kortt 1974b, Whitaker 1972, Williams 1969, Englund 1968, Liener 1970, Ruemenapf 2004]; ficin B ficin E, ficin F, ficin H [Jones 1970]
Reaction and mechanism in Ficus glabrata: Similar to that of papain (active site structure) [Ruemenapf 2004]
Natural substrates and products in Ficus glabrata: ficain is the major proteolytic activity component in the milky latex of the plant [Ruemenapf 2004]
Substrates and products in Ficus glabrata: benzoyl-D-Arg ethyl ester + H2O -> benzoyl-D-Arg + ethanol [Whitaker 1972]; Nalpha-Benzoyl-L-Arg ethyl ester + H2O -> Nalpha-Benzoyl-L-Arg + ethanol [Whitaker 1972, Liener 1970]; B chain of oxidized insulin + H2O -> ? [Jones 1970, Englund 1968]; casein + H2O -> ? [Jones 1970, Englund 1968]; benzoyl-DL-Arg-p-nitroanilide hydrochloride + H2O -> benzoyl-DL-Arg + 4-nitroaniline hydrochloride [Williams 1969, Englund 1968]; a wide variety of peptide bonds is hydrolyzed, but peptide bonds following an aromatic residue appear to be hydrolyzed more efficiently than the other [Englund 1968]; benzoyl-Phe-Val-Arg-NH-(4-nitrophenyl) + H2O -> benzoyl-Phe-Val-Arg + 4-nitrophenol [Ruemenapf 2004]; benzoyl-Phe-Val-Arg-NH-7-amido-4-methylcoumarin + H2O -> benzoyl-Phe-Val-Arg + 7-amino-4-methylcoumarin [Ruemenapf 2004]; benzyloxycarbonyl-Phe-Arg-NH-(4-nitrophenyl) + H2O -> benzyloxycarbonyl-Phe-Arg + 4-nitrophenol [Ruemenapf 2004]; benzyloxycarbonyl-Phe-Arg-NH-7-amido-4-methylcoumarin + H2O -> benzyloxycarbonyl-Phe-Arg + 7-amino-4-methylcoumarin [Ruemenapf 2004]; insulin B chain + H2O -> fragments of insulin B chain (hydrolysis of 6 bonds) [Ruemenapf 2004]; substrate specificity compared to papain, the ficain S1-pocket accepts Gly, SEr, Glu, Tyr, and Phe, the S2-pocket accepts cysteic acid, Val, Leu, Gly, and Phe, Arg-NH-nitrophenyl is a poor substrate [Ruemenapf 2004]
Activators (+) in Ficus glabrata: cysteine (the enzyme requires activation by reducing agents, optimal at 4 mM) [Ruemenapf 2004]
Inhibitors (-) in Ficus glabrata: HgCl2 [Kortt 1974b, Liener 1970]; cystatin (from egg white, strong inhibition) [Ruemenapf 2004]
KM in Ficus glabrata: little or no effect of temperature on Km [Whitaker 1972]; 0.0024 mM for benzoyl-Phe-Val-Arg-NH-7-amido-4-methylcoumarin (pH 6.8, 37°C) [Ruemenapf 2004]; 0.3 mM for benzyloxycarbonyl-Phe-Arg-NH-(4-nitrophenyl) (pH 6.8, 37°C) [Ruemenapf 2004]
Localisation in Ficus glabrata: extracellular [Ruemenapf 2004]
Source tissue in Ficus glabrata: latex [Kortt 1974b, Jones 1970, Williams 1969, Englund 1968, Ruemenapf 2004]; commercial preparation (needs further purification) [Ruemenapf 2004]; fruit (unripe, the enzyme is located in the latex milk secreted by the organ) [Ruemenapf 2004]; leaf (the enzyme is located in the latex milk secreted by the organ) [Ruemenapf 2004]; stem (the enzyme is located in the latex milk secreted by the organ) [Ruemenapf 2004]
Post-translational modification in Ficus glabrata: side-chain modification (carbohydrate content: 1.1% w/w for ficin B, less than 1% for ficin F1, ficin F2, and ficin H) [Jones 1970]
Subunits in Ficus glabrata: amino acid sequence sand structure analysis [Ruemenapf 2004]
Molecular weight in Ficus glabrata: 25200 Da (ficin F, meniscus depletion method) [Jones 1970]; 25500 Da (ficin E, meniscus depletion method) [Jones 1970]; 25600 Da (ficin H, meniscus depletion method) [Jones 1970]; 26100 Da (ficin B, meniscus depletion method) [Jones 1970]; 10420-12030 Da (multiple molecular forms, gel filtration) [Williams 1969]; 25500 Da (equilibrium ultracentrifugation) [Englund 1968]
pH optimum in Ficus glabrata: 6.8 [Ruemenapf 2004]
pH range in Ficus glabrata: pH profile [Ruemenapf 2004]
Stability in Ficus glabrata: autodigestion during purification [Kortt 1974b]
Storage in Ficus glabrata: 4°C, 50% loss of activity after 4.5 months [Kortt 1974b]; 4°C, as salt precipitate, stable for at least 15 months [Englund 1968]
Purification in Ficus glabrata: ficin II and III [Kortt 1974b]; multiple molecular forms [Williams 1969]; further purification of a commercial latex preparation by cation exchange chromatography, and 2,2'-dipyridyl disulfide-glutathione or aminophenylmercuric acetate affinity chromatography, or by Gly-Phe-NH-methylcyanide affinity chromatography with elution by 2,2'-dipyridyl disulfide [Ruemenapf 2004]

Protein in Ficus johannis: studied in [Homaei 2017]
Substrates and products in Ficus johannis: casein + H2O -> ? [Homaei 2017]
Metals and ions in Ficus johannis: BaCl2 (5 mM, 9% inhibition) [Homaei 2017]; CaCl2 (5 mM, 31% inhibition) [Homaei 2017]; CuCl2 (5 mM, complete inhibition) [Homaei 2017]; HgCl2 (5 mM, complete inhibition) [Homaei 2017]; MgCl2 (5 mM, 37% inhibition) [Homaei 2017]; NiCl2 (5 mM, 88% inhibition) [Homaei 2017]; PbCl2 (5 mM, complete inhibition) [Homaei 2017]; ZnCl2 (5 mM, 74% inhibition) [Homaei 2017]
KM in Ficus johannis: 0.0137 mM for casein (pH 7.0, 60°C) [Homaei 2017]
kcat in Ficus johannis: 32.9 s-1 for casein (pH 7.0, 60°C) [Homaei 2017]
kcat/KM in Ficus johannis: 2401 mM-1 s-1 for casein (pH 7.0, 60°C) [Homaei 2017]
Source tissue in Ficus johannis: latex [Homaei 2017]
Subunits in Ficus johannis: x * 25000, SDS-PAGE [Homaei 2017]
Molecular weight in Ficus johannis: 25000 Da (SDS-PAGE) [Homaei 2017]
pH optimum in Ficus johannis: 7 [Homaei 2017]
pH range in Ficus johannis: 4-9 (pH 4.0: about 55% of maximal activity, pH 9.0: about 70% of maximal activity) [Homaei 2017]
Temperature optimum in Ficus johannis: 60 °C [Homaei 2017]
Temperature range in Ficus johannis: 30-80 °C (30°C: about 50% of maximal activity, 80°C: about 60% of maximal activity) [Homaei 2017]

Protein in Ficus elastica: studied in [Lynn 1986]
Inhibitors (-) in Ficus elastica: diisopropyl fluorophosphate [Lynn 1986]; phenylmethane sulfonyl fluoride [Lynn 1986]
Source tissue in Ficus elastica: latex [Lynn 1986]
Molecular weight in Ficus elastica: 50000 Da (gel filtration) [Lynn 1986]
pH optimum in Ficus elastica: 6 [Lynn 1986]
Names used in Ficus elastica: ficin E [Lynn 1986]

Protein in Ficus: studied in [Zare 2016, Baidamshina 2017]
Substrates and products in Ficus: destruction of Staphylococcus aureus and Staphylococcus epidermidis biofilms with ficin [Baidamshina 2017]
Source tissue in Ficus: latex [Zare 2016]
Stability in Ficus: ficin is threatened by two main factors, autolysis and aggregation. Autolysis of ficin in the absence of inhibitor is very large but in the presence of iodoacetamide it is completely inhibited. However ficin aggregation is greatly induced. This is because of beta-sheets increasing in the second structure, structure opening, ficin molecules adhesion to each other and molecules sedimentation. Iodoacetamide inhibits ficin activity irreversibility and aggregates large amount of protein. Therefore, iodoacetamide is not recommended for autolysis inhibition because of large aggregation. Tetrathionate has both activator and inhibitor effect on ficin autolysis at very low concentrations and higher concentrations respectively. Tetrathionate has a few side effects on structure opening, thermal stability decreasing and aromatic residues exiting. A tetrathionate inhibitory effect is reversible on ficin by dialyzing. [Zare 2016]
Application in Ficus: medicine (ficin is a potent tool for staphylococcal biofilm treatment and fabrication of novel antimicrobial therapeutics for medical and veterinary applications) [Baidamshina 2017]
Names used in Ficus: ficin [Baidamshina 2017]

Protein in Ficus anthelmintica: studied in [Liener 1970]
Molecular weight in Ficus anthelmintica: 26500 Da (ultracentrifugation) [Liener 1970]

References:
[Lynn 1986] Lynn, K.R.; Clevette-Radford, N.A. Ficin E, a serine-centred protease from Ficus elastica (1986), Phytochemistry, 25, 1559-1561.
[Friedenson 1974] Friedenson, B.; Liener, I.E. Evidence that ficin is a glycoprotein (1974), Biochim. Biophys. Acta, 342, 209-212.
[Anderson 1974] Anderson, C.D.; Hall, P.L. Purification of ficin by affinity chromatography (1974), Anal. Biochem., 60, 417-423.
[Hall 1974a] Hall, P.L.; Anderson, C.D. Proflavine interactions with papain and ficin. II. Effects of dye binding upon reversible inhibition (1974), Biochemistry, 13, 2087-2092.
[Hall 1974b] Hall, P.L.; Anderson, C.D. Proflavine interactions with papain and ficin. I. Dye binding and its effects upon enzyme inactivation by N-alkylmaleimides (1974), Biochemistry, 13, 2082-2087.
[Kortt 1974a] Kortt, A.A.; Hinds, J.A.; Zerner, B. On the specificity and pH dependence of ficin-catalyzed hydrolyses. Some comparisons with bromelain specificity (1974), Biochemistry, 13, 2029-2037.
[Kortt 1974b] Kortt, A.A.; Hamilton, S.; Webb, E.C.; Zerner, B. Ficins (EC 3.4.22.3). Purification and characterization of the enzymatic components of the latex of Ficus glabrata (1974), Biochemistry, 13, 2023-2028.
[Hollaway 1971] Hollaway, M.R.; Antonini, E.; Brunori, M. The pH-dependence of rates of individual steps in ficin catalysis (1971), Eur. J. Biochem., 24, 332-341.
[Whitaker 1972] Whitaker, J.R.; Lee, L.S. Ficin- and papain-catalyzed reactions. Effect of temperature on reactivity of the essential sulfhydryl group of ficin in the presence and absence of competitive inhibitors (1972), Arch. Biochem. Biophys., 148, 208-216.
[Jones 1970] Jones, I.K.; Glazer, A.N. Comparative studies on four sulfhydryl endopeptidases (ficins) of Ficus glabrata latex (1970), J. Biol. Chem., 245, 2765-2772.
[Williams 1969] Williams, D.C.; Whitaker, J.R. Multiple molecular forms of Ficus glabrata ficin. Their separation and relative physical, chemical, and enzymatic properties (1969), Plant Physiol., 44, 1574-1583.
[Englund 1968] Englund, P.T.; King, T.P.; Craig, L.C.; Walti, A. Studies on ficin. I. Its isolation and characterization (1968), Biochemistry, 7, 163-175.
[Liener 1970] Liener, I.E.; Friedenson, B. Ficin (1970), Methods Enzymol., 19, 261-273.
[Mazda 1995] Mazda, T.; Makino, K.; Yabe, R.; Nakata, K.; Fujisawa, K.; Ohshima, H. Use of standarized protease enzymes for antibody screening of blood donor samples with the microplate system (1995), Transfus. Med., 5, 43-50.
[Mariani 1991] Mariani, M.; Camagna, M.; Tarditi, L.; Seccamani, E. A new enzymatic method to obtain high-yield F(ab)2 suitable for clinical use from mouse IgG1 (1991), Mol. Immunol., 28, 69-77.
[Ruemenapf 2004] Ruemenapf, T.; Thiel, H.J. 434. Cathepsin T (2004), Handbook of proteolytic enzymes (Barrett, A. J. , Rawlings, N. D. , Woessner, J. F. , eds. ) Academic Press, 2nd Ed., 1404.
[Sekizaki 2008] Sekizaki, H.; Toyota, E.; Fuchise, T.; Zhou, S.; Noguchi, Y.; Horita, K. Application of several types of substrates to ficin-catalyzed peptide synthesis (2008), Amino Acids, 34, 149-153.
[Valdes-Rodriguez 2010] Valdes-Rodriguez, S.; Cedro-Tanda, A.; Aguilar-Hernandez, V.; Cortes-Onofre, E.; Blanco-Labra, A.; Guerrero-Rangel, A. Recombinant amaranth cystatin (AhCPI) inhibits the growth of phytopathogenic fungi (2010), Plant Physiol. Biochem., 48, 469-475.
[Sidek 2010] Sidek, N.; Halim, A.; Tayyab, S. Denatured states of ficin induced by urea and guanidine hydrochloride (2010), Turk. J. Biochem., 35, 45-49.
[Homaei 2017] Homaei, A.; Stevanato, R.; Etemadipour, R.; Hemmati, R. Purification, catalytic, kinetic and thermodynamic characteristics of a novel ficin from Ficus johannis (2017), Biocatal. Agricult. Biotechnol., 10, 360-366 .
[Zare 2016] Zare, H.; Moosavi-Movahedi, A.A.; Salami, M.; Sheibani, N.; Khajeh, K.; Habibi-Rezaei, M. Autolysis control and structural changes of purified ficin from Iranian fig latex with synthetic inhibitors (2016), Int. J. Biol. Macromol., 84, 464-471 .
[Baidamshina 2017] Baidamshina, D.R.; Trizna, E.Y.; Holyavka, M.G.; Bogachev, M.I.; Artyukhov, V.G.; Akhatova, F.S.; Rozhina, E.V.; Fakhrullin, R.F.; Kayumov, A.R. Targeting microbial biofilms using Ficin, a nonspecific plant protease (2017), Sci. Rep., 7, 46068 .